# Irak1 (interleukin-1 receptor-associated kinase 1)

Organism: Mus musculus
Source: UbiBrowser, known E3 ligase substrates

E3 family: SINGLE_OTHER

Substrates (1):
- Peli1 (pellino 1): PMID 22199232
